# Axin-GSK-3-beta complex
Organism: Rattus norvegicus
Source: CORUM 5.0

Subunits:
1. Axin1
2. Gsk3b